Peptidoglycan biosynthesis in Rippkaea orientalis (strain PCC 8801 / RF-1) (Cyanothece sp. (strain PCC 8801))

Class: Cell wall biogenesis

Member: D-alanine--D-alanine ligase, gene ddl (PCC8801_3354), UniProt B7JZB2, EC 6.3.2.4
  2 D-alanine + ATP = D-alanyl-D-alanine + ADP + phosphate + H(+) [RHEA:11224]
  Cofactors: Mg(2+), Mn(2+)
  Location: Cytoplasm
  Evidence for the pathway: by sequence model
Member: Phospho-N-acetylmuramoyl-pentapeptide-transferase, gene mraY (PCC8801_4365), UniProt B7JVF4, EC 2.7.8.13
  UDP-N-acetyl-alpha-D-muramoyl-L-alanyl-gamma-D-glutamyl-meso-2,6-diaminopimeloyl-D-alanyl-D-alanine + di-trans,octa-cis-undecaprenyl phosphate = di-trans,octa-cis-undecaprenyl diphospho-N-acetyl-alpha-D-muramoyl-L-alanyl-D-glutamyl-meso-2,6-diaminopimeloyl-D-alanyl-D-alanine + UMP [RHEA:28386]
  Cofactors: Mg(2+)
  Location: Cell inner membrane; Multi-pass membrane protein
  Evidence for the pathway: by sequence model
Member: UDP-N-acetylmuramoylalanine--D-glutamate ligase, gene murD (PCC8801_3769), UniProt B7K318, EC 6.3.2.9
  UDP-N-acetyl-alpha-D-muramoyl-L-alanine + D-glutamate + ATP = UDP-N-acetyl-alpha-D-muramoyl-L-alanyl-D-glutamate + ADP + phosphate + H(+) [RHEA:16429]
  Location: Cytoplasm
  Evidence for the pathway: by sequence model
Member: UDP-N-acetylglucosamine--N-acetylmuramyl-(pentapeptide) pyrophosphoryl-undecaprenol N-acetylglucosamine transferase, gene murG (PCC8801_4117), UniProt B7K5Z6, EC 2.4.1.227
  di-trans,octa-cis-undecaprenyl diphospho-N-acetyl-alpha-D-muramoyl-L-alanyl-D-glutamyl-meso-2,6-diaminopimeloyl-D-alanyl-D-alanine + UDP-N-acetyl-alpha-D-glucosamine = di-trans,octa-cis-undecaprenyl diphospho-[N-acetyl-alpha-D-glucosaminyl-(1->4)]-N-acetyl-alpha-D-muramoyl-L-alanyl-D-glutamyl-meso-2,6-diaminopimeloyl-D-alanyl-D-alanine + UDP + H(+) [RHEA:31227]
  Location: Cell inner membrane; Peripheral membrane protein; Cytoplasmic side
  Function: Cell wall formation. Catalyzes the transfer of a GlcNAc subunit on undecaprenyl-pyrophosphoryl-MurNAc-pentapeptide (lipid intermediate I) to form undecaprenyl-pyrophosphoryl-MurNAc-(pentapeptide)GlcNAc (lipid intermediate II).
  Evidence for the pathway: by sequence model
Member: Glutamate racemase, gene murI (PCC8801_0588), UniProt B7JWN0, EC 5.1.1.3
  L-glutamate = D-glutamate [RHEA:12813]
  Function: Provides the (R)-glutamate required for cell wall biosynthesis.
  Evidence for the pathway: by sequence model
